Equation: [amino-group carrier protein]-C-terminal-gamma-(L-lysyl)-L-glutamate + 2-oxoglutarate = [amino-group carrier protein]-C-terminal-N-(1-carboxy-5-oxopentan-1-yl)-L-glutamine + L-glutamate
Left side:
- [amino-group carrier protein]-C-terminal-gamma-(L-lysyl)-L-glutamate: GENERIC:9715; reactive part C-terminal-gamma-L-glutamyl-L-lysine group (CHEBI:78526)
- 2-oxoglutarate [2-oxoglutarate(2−)]: CHEBI:16810; formula C5H4O5, charge -2; SMILES O=C([O-])CCC(=O)C(=O)[O-]
Right side:
- [amino-group carrier protein]-C-terminal-N-(1-carboxy-5-oxopentan-1-yl)-L-glutamine: GENERIC:9714; reactive part C-terminal-gamma-L-glutamyl-L-2-aminoadipate semialdehyde group (CHEBI:78501)
- L-glutamate [L-glutamate(1−)]: CHEBI:29985; formula C5H8NO4, charge -1; SMILES [NH3+][C@@H](CCC(=O)[O-])C(=O)[O-]
Reaction SMILES (left to right): *N[C@@H](CCC(=O)N[C@@H](CCCC[NH3+])C(=O)[O-])C(=O)[O-].O=C([O-])CCC(=O)C(=O)[O-]>>*N[C@@H](CCC(=O)N[C@@H](CCCC([H])=O)C(=O)[O-])C(=O)[O-].[NH3+][C@@H](CCC(=O)[O-])C(=O)[O-]
Status: approved, chemically balanced.

Enzymes curated in Swiss-Prot (12 proteins, 12 organisms):
- Aeropyrum pernix (strain ATCC 700893 / DSM 11879 / JCM 9820 / NBRC 100138 / K1): lysJ (Q9YBY6; by sequence model)
- Deinococcus radiodurans (strain ATCC 13939 / DSM 20539 / JCM 16871 / CCUG 27074 / LMG 4051 / NBRC 15346 / NCIMB 9279 / VKM B-1422 / R1): lysJ (Q9RW75; by sequence model)
- Pyrobaculum aerophilum (strain ATCC 51768 / DSM 7523 / JCM 9630 / CIP 104966 / NBRC 100827 / IM2): lysJ (Q8ZV07; by sequence model)
- Pyrococcus abyssi (strain GE5 / Orsay): lysJ (Q9V1I4; by sequence model)
- Pyrococcus furiosus (strain ATCC 43587 / DSM 3638 / JCM 8422 / Vc1): lysJ (Q8U0B4; by sequence model)
- Pyrococcus horikoshii (strain ATCC 700860 / DSM 12428 / JCM 9974 / NBRC 100139 / OT-3): lysJ (O59401; by sequence model)
- Saccharolobus solfataricus (strain ATCC 35092 / DSM 1617 / JCM 11322 / P2) (Sulfolobus solfataricus): lysJ (Q7SI94; by sequence model)
- Sulfolobus acidocaldarius (strain ATCC 33909 / DSM 639 / JCM 8929 / NBRC 15157 / NCIMB 11770): lysJ (Q4JAP8; curator inference; PMID:23434852)
- Sulfurisphaera tokodaii (strain DSM 16993 / JCM 10545 / NBRC 100140 / 7) (Sulfolobus tokodaii): lysJ (Q976K0; by sequence model)
- Thermococcus kodakarensis (strain ATCC BAA-918 / JCM 12380 / KOD1) (Pyrococcus kodakaraensis (strain KOD1)): lysJ (Q5JFW3; by sequence model)
- Thermus thermophilus (strain ATCC 27634 / DSM 579 / HB8): lysJ (Q5SHH5; by sequence model)
- Thermus thermophilus (strain ATCC BAA-163 / DSM 7039 / HB27): lysJ (Q93R93; curator inference; PMID:19620981)

Literature: PMID:11489859, PMID:23434852, PMID:19620981

Enzyme classification: EC 2.6.1.118, [amino group carrier protein]-gamma-(L-lysyl)-L-glutamate aminotransferase
Cross-references: KEGG R09778; MetaCyc RXN-5184
Rhea entry RHEA:41952.
